Possible Homo sapiens genes, matched automatically to the figure's text: TSC2, TSC1, EIF4B, PDCD4

Caption: Figure 7. Attenuation of the PI3K/Akt/mTORC1 signaling pathway upon combination therapy. (A) Schematic representation of the PI3K/mTORC1 signaling pathway in WT and TSC2 null cells. Loss of TSC2 results in hyperactivation of mTORC1 signaling promoting cell growth and proliferation and causing feedback inhibition of PI3K/Akt. (B) Schematic representation of the PI3K/mTORC1 signaling pathway in TSC2-null cells upon rapamycin treatment. Inhibition of mTORC1 induces autophagy, Akt signaling and cell survival. (C) Schematic representation of the PI3K/mTORC1 signaling in TSC2-null cells upon combination of rapamycin and resveratrol treatment. Addition of resveratrol treatment prevents rapamycin-induced Akt activation and autophagy induction, promoting the progession to apoptosis.
Paper: Resveratrol prevents rapamycin-induced upregulation of autophagy and selectively induces apoptosis in TSC2-deficient cells. Anya Alayev, et al. Cell Cycle. 2014 Feb 1;13(3):371-382. PMC3956533, F7
Pathway figure: Resveratrol prevents rapamycin-induced upregulation of autophagy and selectively induces apoptosis in TSC2-deficient cells
